Equation: 7,8-dihydrofolate + formate + ATP = 10-formyldihydrofolate + ADP + phosphate
Participants:
- 7,8-dihydrofolate [dihydrofolate(2−)]: CHEBI:57451; formula C19H19N7O6, charge -2; SMILES Nc1nc2c(c(=O)[nH]1)N=C(CNc1ccc(C(=O)N[C@@H](CCC(=O)[O-])C(=O)[O-])cc1)CN2
- formate: CHEBI:15740; formula CHO2, charge -1; SMILES O=C[O-]
- ATP [ATP(4−)]: CHEBI:30616; formula C10H12N5O13P3, charge -4; SMILES Nc1ncnc2c1ncn2[C@@H]1O[C@H](COP(=O)([O-])OP(=O)([O-])OP(=O)([O-])[O-])[C@@H](O)[C@H]1O
- 10-formyldihydrofolate [10-formyldihydrofolate(2−)]: CHEBI:57452; formula C20H19N7O7, charge -2; SMILES Nc1nc2c(c(=O)[nH]1)N=C(CN(C=O)c1ccc(C(=O)N[C@@H](CCC(=O)[O-])C(=O)[O-])cc1)CN2
- ADP [ADP(3−)]: CHEBI:456216; formula C10H12N5O10P2, charge -3; SMILES Nc1ncnc2c1ncn2[C@@H]1O[C@H](COP(=O)([O-])OP(=O)([O-])[O-])[C@@H](O)[C@H]1O
- phosphate [hydrogenphosphate]: CHEBI:43474; formula HO4P, charge -2; SMILES O=P([O-])([O-])O
Reaction SMILES (left to right): NC1=NC2=C(N=C(CNC3=CC=C(C(=O)N[C@@H](CCC(=O)[O-])C(=O)[O-])C=C3)CN2)C(=O)N1.[H]C(=O)[O-].NC1=NC=NC2=C1N=CN2[C@@H]1O[C@H](COP(=O)([O-])OP(=O)([O-])OP(=O)([O-])[O-])[C@@H](O)[C@H]1O>>[H]C(=O)N(CC1=NC2=C(N=C(N)NC2=O)NC1)C1=CC=C(C(=O)N[C@@H](CCC(=O)[O-])C(=O)[O-])C=C1.NC1=NC=NC2=C1N=CN2[C@@H]1O[C@H](COP(=O)([O-])OP(=O)([O-])[O-])[C@@H](O)[C@H]1O.O=P([O-])([O-])O
Status: approved, chemically balanced.

Literature: PMID:2306274

Enzyme classification: EC 6.3.4.17, formate--dihydrofolate ligase
Gene Ontology function: GO:0047897 formate-dihydrofolate ligase activity
Cross-references: MetaCyc FORMATE--DIHYDROFOLATE-LIGASE-RXN; KEGG R02238
Rhea entry RHEA:24328.
